Organism: Homo sapiens
EC: 2.7.7.49, 3.1.26.4
Specific function: Early post-infection, the reverse transcriptase converts the viral RNA genome into double-stranded viral DNA. The RNase H domain of the reverse transcriptase performs two functions. It degrades the RNA template and specifically removes the RNA primer from the RNA/DNA hybrid. Following nuclear import, the integrase catalyzes the insertion of the linear, double-stranded viral DNA into the host cell chromosome. Endogenous Pol proteins may have kept, lost or modified their original function during evolution.

Reactions:
Deoxynucleoside triphosphate + DNA(n) = Pyrophosphate + DNA(n + 1) (experimental data)

Associated metabolites:
Pyrophosphate

Gene Ontology:
Biological process: RNA-dependent DNA replication; DNA integration; nucleic acid phosphodiester bond hydrolysis; DNA recombination
Molecular function: DNA binding; ribonuclease H activity; RNA-directed DNA polymerase activity; RNA binding; zinc ion binding; metal ion binding

Protein: HERV-K_19q12 provirus ancestral Pol protein (gene ERVK6, UniProt Q9WJR5, HMDBP11889); also called HERV-K(C19) Pol protein